Text mining of the figure suggests these Homo sapiens genes: IRS1, PDK1, PTEN, NF1, DEPTOR, SGK1, TSC1, HP, RHEB, ULK1, EIF4B, EIF4E, FOXO1

Caption: The mTOR protein exists in two structurally and functionally distinct complexes; mTOR complex 1 (mTORC1) contains the mTOR kinase, mLST8, RAPTOR and the inhibitory PRAS40 whereas mTOR complex 2 (mTORC2) contains mTOR, mLST8, RICTOR, mSIN1, and PROTOR. DEPTOR inhibits both mTOR complexes and is degraded upon their activation. Upstream of mTOR, the GTPase RHEB is a positive regulator of mTOR activity. Immediately upstream of RHEB is the key negative regulator TSC which inactivates RHEB through its GAP (GTPase activating protein) activity. The activation of mTOR results in protein and lipid synthesis, autophagy, and ribosome biogenesis. Red indicates inhibitory function and blue and black indicate stimulatory activity with respect to the PI3KAKT-mTOR signaling axis.
Paper: Molecular Pathways: Increased Susceptibility to Infection Is a Complication of mTOR Inhibitor Use in Cancer Therapy. Adrian M. Eiden, et al. Clin Cancer Res. ;22(2):277-283. PMC5427056, F1
Pathway figure: Molecular Pathways: Increased Susceptibility to Infection Is a Complication of mTOR Inhibitor Use in Cancer Therapy
